Reaction: holo-[peptidyl-carrier protein] (MNXM1090317) + SB-203208 (MNXM1411968) = SB-203207 (MNXM1411967) + (3R)-3-methyl-L-phenylalanyl-[peptidyl carrier-protein] (MNXM1563505)
Not balanced or not checked.
Compounds:
- holo-[peptidyl-carrier protein] (MNXM1090317; rheaG:11480)
- SB-203208 (MNXM1411968; chebi:232092), C29H41N6O9S, charge -1, SMILES CC[C@H](C)[C@H](N)C(=O)[N-]S(=O)(=O)CC(=O)N[C@@]1(C(=O)[O-])[C@@H](OC(=O)[C@@H]([NH3+])[C@H](C)C2=CC=CC=C2)C[C@H]2C(C(N)=O)=CN(C)C[C@H]21
- SB-203207 (MNXM1411967; chebi:232091), C19H29N5O8S, charge -2, SMILES CC[C@H](C)[C@H](N)C(=O)[N-]S(=O)(=O)CC(=O)N[C@]1(C(=O)[O-])[C@@H]2CN(C)C=C(C(N)=O)[C@@H]2C[C@@H]1O
- (3R)-3-methyl-L-phenylalanyl-[peptidyl carrier-protein] (MNXM1563505; rheaG:19870)

The same reaction in each source database:
- Rhea: SB-203207 + (3R)-3-methyl-L-phenylalanyl-[peptidyl carrier-protein] = SB-203208 + holo-[peptidyl-carrier protein]

Names: (sulfonamide-N)(L-isoleucyl)altemicidin (3R)-3-methyl-L-phenylalanyl-transferase
EC numbers: 2.3.2.38 ((sulfonamide-N)(L-isoleucyl)altemicidin (3R)-3-methyl-L-phenylalanyl-transferase)
Source identifiers: Rhea 82299
MetaNetX MNXR203542
